Premature ovarian Insufficiency
Key event 2305, AOP-Wiki

Level of organisation: Organ
Organ: ovarian cortex
Component: process Premature ovarian failure (HP:0008209), object ovarian follicle (UBERON:0001305), action decreased
Upstream events: Decreased, size of the ovarian reserve
Taxa (evidence): rat (high), mouse (high), human (moderate)
Life stages: All life stages (moderate)
Sex: Female (high)

Part of:
- Aryl hydrocarbon Receptor (AHR) activation causes Premature Ovarian Insufficiency via Bax mediated apoptosis (AOP 563, as adverse outcome)

How it works:
The ovary is a female reproductive organ with two intrinsically important physiological functions. First, the ovary is responsible for follicle formation, differentiation, and the release of mature oocytes for fertilization. Second, it is responsible for synthesizing and secreting sex steroid hormones (i.e., estrogens, progestins, and androgens) required to sustain follicle development, fertility, normal menstrual/estrous cyclicity, and pregnancy, thus regulating reproduction. The phrase "ovarian reserve" refers to the potential functionality of the ovaries, indicating the amount and quality of follicles and oocytes, and is used to determine the stage of reproductive aging. Premature ovarian insufficiency (POI) is a clinical disease characterized by insufficient ovarian sex hormones and reduced ovarian reserve, which together contribute to a rapid reduction in ovarian function and an early onset of menopause.
POI occurs through two major mechanisms: follicle dysfunction and follicle depletion. Several factors are linked to POI, including infections, iatrogenic surgeries, autoimmune and metabolic disorders, and environmental toxicants. Environmental factors appear to be significant contributors to ovarian reserve or early menopause, either throughout the prenatal period or during adult life. Follicle depletion means that there are no primordial follicles left in the ovary. This condition can be caused by several factors, including failure to produce an adequate initial pool of primordial follicles during gestation, rapid follicle turnover, or autoimmune or toxic destruction of follicles. POI is a medical condition in which ovarian follicles become exhausted and no longer function normally as reproductive and endocrine organs in women under the age of 40. It is characterized by low ovarian sex hormone levels and a reduced number of ovarian follicles, hastening the onset of menopause. This condition frequently results in subfertility or infertility due to hypoestrogenism, which causes menstrual abnormalities and pregnancy failures. Approximately 1% of women under the age of 40 experience POI.

How it is measured or detected:
OECD 416 two generation reproductive toxicity study (2001): Weigh each ovary separately. qualitative analysis of the F0 generation's ovaries to identify the depletion of primordial follicles. Counting how many F1 primordial follicles are there in ovaries using quantitative evaluation (may be paired with small developing follicles). Although not required, the selection of ovarian portions, quantity of animals, and section process must all be statistically reliable.
OECD 443 (Extended One-Generation Reproductive Toxicity Study) 2011: To screen for effects that might arise from prenatal and postnatal chemical exposure and to assess particular life phases that are not addressed by other kinds of toxicity testing. Examining the ovaries histologically is highlighted in the guideline for determining follicle numbers. This includes: The ovaries of females (parental generation and offspring, if relevant) are taken during necropsy and kept in an appropriate fixative (such as formalin or Bouin's solution). Primordial, primary, secondary, and antral follicles are among the several follicle stages that can be examined under a microscope by sectioning and staining ovarian tissue. Follicle counts are done to identify any possible harmful effects on folliculogenesis that may affect reproductive health and fertility.
U.S. FDA Redbook 2000 IV.C.9.a Guidelines for reproduction studies (2000): Ovarian qualitative analysis to identify degradation of primordial follicles. Quantitative analysis is used to ascertain how many primordial follicles are present in the high dose and F0 and F1 control ovaries. The recommended method is to cut each ovary into five parts, separated by at least 100 μ from the inner third. Count amount of primordial follicles in every part of the ten sections. In comparison to control ovaries, the examination should also verify whether developing follicles and corpora lutea are present.
The follicular pool in humans cannot be directly counted in vivo. Surrogate markers are employed instead. Anti-Müllerian hormone (AMH) is the most well-established biomarker for estimating the follicular pool.

Taxonomic applicability:
This AO is relevant exclusively to females, as it concerns biological processes specific to the ovaries and follicle development. It covers the prenatal, postnatal, and adult stages, which are key periods for follicle formation, survival, and depletion. In humans, it is most applicable to women below 40 years of age, since ovarian function typically begins to decline naturally after this age. The AO is based on data from humans, mice, rats, and fish, but due to shared reproductive mechanisms, it is likely relevant across vertebrate species.

References:
- Kerr JB, Myers M, Anderson RA. The dynamics of the primordial follicle reserve. Reproduction. 2013;146(6):R205-15.
- Hummitzsch K, Irving-Rodgers HF, Hatzirodos N, Bonner W, Sabatier L, Reinhardt DP, et al. A New Model of Development of the Mammalian Ovary and Follicles. PLOS ONE. 2013;8(2):e55578
- Monniaux D, Cadoret V, Clément F, Tran R, Elis S, Fabre S, et al. Folliculogenesis2018.
- Albamonte MI, Albamonte MS, Bou-Khair RM, Zuccardi L, Vitullo AD. The ovarian germinal reserve and apoptosis-related proteins in the infant and adolescent human ovary. J Ovarian Res. 2019;12(1):22.
- Aitken RJ, Findlay JK, Hutt KJ, Kerr JB. Apoptosis in the germ line. Reproduction. 2011;141(2):139-50.
- Rahman R, Panay N. Diagnosis and management of premature ovarian insufficiency. Best Pract Res Clin Endocrinol Metab. 2021;35(6):101600.
- Chon SJ, Umair Z, Yoon MS. Premature Ovarian Insufficiency: Past, Present, and Future. Front Cell Dev Biol. 2021;9:672890.
- Ye X, Pan W, Li C, Ma X, Yin S, Zhou J, Liu J. Exposure to polycyclic aromatic hydrocarbons and risk for premature ovarian failure and reproductive hormones imbalance. J Environ Sci (China). 2020;91:1-9.
- https://www.oecd-ilibrary.org/environment/test-no-416-two-generation-reproduction-toxicity_9789264070868-enTest No. 416: Two-Generation Reproduction Toxicity. OECD Guidelines for the Testing of Chemicals, Section 42001.
-
https://www.oecd-ilibrary.org/environment/test-no-443-extended-one-generation-reproductive-toxicity-study_9789264185371-en. Test No. 443: Extended One-Generation Reproductive Toxicity Study. OECD Guidelines for the Testing of Chemicals2018.
-
https://www.fda.gov/regulatory-information/search-fda-guidance-documents/redbook-2000-ivc9aguidelines-reproduction-studies. GUIDANCE DOCUMENT, Redbook 2000: IV.C.9.a.Guidelines for Reproduction Studies. 2000.
-
Broer SL, Broekmans FJ, Laven JS, Fauser BC. Anti-Müllerian hormone: ovarian reserve testing and its potential clinical implications. Hum Reprod Update. 2014;20(5):688-701.